Schematic model of mammalian heme homeostasis
Intracellular Trafficking of Porphyrins. Iqbal Hamza. ACS Chem Biol. 2006 Nov 21;1(10):627-629. PMC4086146, F1

Schematic model of mammalian heme homeostasis. Presumptive heme pathways that are currently unknown are marked with a ? .(A) In eukaryotic cells, heme is synthesized via a multi-step pathway that is spatially separated between the cytosol and mitochondria. The export of delta-aminolevulinic acid (ALA) from the mitochondria is unknown. ALA is converted to CPgenIII via four enzymatic reactions and CPgenIII is imported into the mitochondria by the outer membrane (OM) transporter, presumably ABCB6 or OGC. CPgenIII is converted to protoporphyrinogen (PPgenIX) and PPIX on the intermembrane space (IMS) side of the inner membrane (IM). The final step of heme synthesis occurs by the enzymatic chelation of ferrous iron (Fe+2) into PPIX catalyzed by ferrochelatase (FECH) located on the matrix side of the IM. Mitoferrin (Mfrn) / Mrs 3/4 is predicted to import Fe+2 into the mitochondria.(B) The nascent heme moiety is somehow transported through two mitochondrial membranes and incorporated into a multitude of hemoproteins, presumably by hemochaperones, in different cellular compartments. Recent studies have identified HCP-1 as the heme importer, primarily in intestinal cells, while FLVCR and BCRP is predicted to export heme in erythrocytes.

Possible Homo sapiens genes, matched automatically to the figure's text: BACH1, 107966124, FECH
